Pathway: biotin biosynthesis
Organism: Methanococcus maripaludis (strain C7 / ATCC BAA-1331)

Class: Cofactor biosynthesis

Sub-pathway: biotin from 7,8-diaminononanoate
Step 2 of 2: Biotin synthase, gene bioB (MmarC7_0484), UniProt A6VGH7, EC 2.8.1.6
  (4R,5S)-dethiobiotin + (sulfur carrier)-SH + 2 reduced [2Fe-2S]-[ferredoxin] + 2 S-adenosyl-L-methionine = (sulfur carrier)-H + biotin + 2 5'-deoxyadenosine + 2 L-methionine + 2 oxidized [2Fe-2S]-[ferredoxin] [RHEA:22060]
  Cofactors: [4Fe-4S] cluster, [2Fe-2S] cluster
  Function: Catalyzes the conversion of dethiobiotin (DTB) to biotin by the insertion of a sulfur atom into dethiobiotin via a radical-based mechanism.
  Evidence for the pathway: by sequence model
